JEM1 (SGD:S000003609)
Organism: Saccharomyces cerevisiae S288C
Type: Gene Ontology causal activity model

Annotated activities:
- JEM1 acts in karyogamy involved in conjugation with cellular fusion [mutant phenotype: PMID 10069807]
- JEM1 acts in protein folding in endoplasmic reticulum [genetic interaction: PMID 9817751]
- JEM1 acts in ERAD pathway [mutant phenotype: PMID 11381090]
- JEM1 has obsolete unfolded protein binding [mutant phenotype: PMID 9148890]
- JEM1 has protein-folding chaperone binding [genetic interaction: PMID 9148890]
Other statements:
- JEM1 (located in endoplasmic reticulum) [high throughput direct assay: PMID 26928762]
- JEM1 (located in nuclear outer membrane-endoplasmic reticulum membrane network) [direct assay: PMID 15282802]